# Serine/threonine-protein kinase Nek1 (gene NEK1, UniProt Q96PY6, HMDBP01174, locus 4q33); also called Never in mitosis A-related kinase 1, NimA-related protein kinase 1, Renal carcinoma antigen NY-REN-55

Organism: Homo sapiens
EC: 2.7.11.1
Location: Nucleus (Probable)
General function: Involved in protein kinase activity
Specific function: Phosphorylates serines and threonines, but also appears to possess tyrosine kinase activity. Implicated in the control of meiosis
Domains: Pkinase (PF00069)

## Associated metabolites
Magnesium; Adenosine triphosphate; ADP

## Gene Ontology
Function: protein kinase activity; protein serine/threonine kinase activity; atp binding; adenyl ribonucleotide binding; adenyl nucleotide binding; purine nucleoside binding; nucleoside binding; kinase activity; transferase activity, transferring phosphorus-containing groups; transferase activity; binding; catalytic activity
Process: protein amino acid phosphorylation; phosphorylation; phosphate metabolic process; phosphorus metabolic process; cellular metabolic process; metabolic process

## References
PMID 14702039, PMID 15815621, PMID 15489334, PMID 19690332, PMID 18691976, PMID 19369195, PMID 19413330, PMID 10508479, PMID 17974005, PMID 17344846, PMID 11572484